ModelSEED biochemistry: compounds

Glc3Man9GlcNAc2 (cpd24096): formula C88H148N2O71, charge 0; SMILES CC(=O)N[C@H]1[C@H](O[C@H]2[C@H](O)[C@@H](NC(C)=O)C(O)O[C@@H]2CO)O[C@H](CO)[C@@H](O[C@@H]2O[C@H](CO[C@H]3O[C@H](CO[C@H]4O[C@H](CO)[C@@H](O)[C@H](O)[C@@H]4O[C@H]4O[C@H](CO)[C@@H](O)[C@H](O)[C@@H]4O)[C@@H](O)[C@H](O[C@H]4O[C@H](CO)[C@@H](O)[C@H](O)[C@@H]4O[C@H]4O[C@H](CO)[C@@H](O)[C@H](O)[C@@H]4O)[C@@H]3O)[C@@H](O)[C@H](O[C@H]3O[C@H](CO)[C@@H](O)[C@H](O)[C@@H]3O[C@H]3O[C@H](CO)[C@@H](O)[C@H](O)[C@@H]3O[C@H]3O[C@H](CO)[C@@H](O)[C@H](O[C@H]4O[C@H](CO)[C@@H](O)[C@H](O[C@H]5O[C@H](CO)[C@@H](O)[C@H](O)[C@H]5O[C@H]5O[C@H](CO)[C@@H](O)[C@H](O)[C@H]5O)[C@H]4O)[C@@H]3O)[C@@H]2O)[C@@H]1O; InChIKey KUYCTNQKTFGPMI-SXHURMOUSA-N; MetaCyc CPD-13936; reaction: H2O + Glc3Man9GlcNAc2 <=> Glc2Man9GlcNAc2 + D-Glucose (rxn17896)
Glc2Man9GlcNAc2 (cpd24097): formula C82H138N2O66, charge 0; SMILES CC(=O)N[C@H]1[C@H](O[C@H]2[C@H](O)[C@@H](NC(C)=O)C(O)O[C@@H]2CO)O[C@H](CO)[C@@H](O[C@@H]2O[C@H](CO[C@H]3O[C@H](CO[C@H]4O[C@H](CO)[C@@H](O)[C@H](O)[C@@H]4O[C@H]4O[C@H](CO)[C@@H](O)[C@H](O)[C@@H]4O)[C@@H](O)[C@H](O[C@H]4O[C@H](CO)[C@@H](O)[C@H](O)[C@@H]4O[C@H]4O[C@H](CO)[C@@H](O)[C@H](O)[C@@H]4O)[C@@H]3O)[C@@H](O)[C@H](O[C@H]3O[C@H](CO)[C@@H](O)[C@H](O)[C@@H]3O[C@H]3O[C@H](CO)[C@@H](O)[C@H](O)[C@@H]3O[C@H]3O[C@H](CO)[C@@H](O)[C@H](O[C@H]4O[C@H](CO)[C@@H](O)[C@H](O[C@H]5O[C@H](CO)[C@@H](O)[C@H](O)[C@H]5O)[C@H]4O)[C@@H]3O)[C@@H]2O)[C@@H]1O; InChIKey WQOBEIJLPIXUTJ-RTIPJVFBSA-N; MetaCyc CPD-13937; reaction: H2O + Glc3Man9GlcNAc2 <=> Glc2Man9GlcNAc2 + D-Glucose (rxn17896)
2-hydroxy-N-methyl-5-oxoproline (cpd24098): formula C6H8NO4, charge -1, mass 159.0; SMILES CN1C(=O)CC[C@@]1(O)C(=O)[O-]; InChIKey IGPPKFIAGCXMMN-ZCFIWIBFSA-M; MetaCyc CPD-13939; reaction: 2-hydroxy-N-methyl-5-oxoproline => N-Methyl-2-oxoglutaramate (rxn23237)
CPD-13941 (cpd24100): formula C46H78N2O36, charge 0; SMILES CC(=O)NC1[C@@H](O)[C@H](O[C@@H]2O[C@H](CO[C@H]3O[C@H](CO[C@H]4O[C@H](CO)C(O[C@@H]5O[C@H](CO)[C@@H](O)[C@H](O)[C@@H]5O)[C@H](O)[C@H]4NC(C)=O)[C@@H](O)[C@H](O)[C@@H]3O)C(O)[C@H](O[C@H]3O[C@H](CO)[C@@H](O)[C@H](O[C@H]4O[C@H](CO)[C@@H](O)[C@H](O)[C@@H]4O)[C@@H]3O)[C@@H]2O)[C@@H](CO)O[C@@H]1O; InChIKey XCINGYKKJJFVEG-MKGYADJLSA-N; synonyms O-mannopyranosyl-alpha-1,3-O-mannopyranosyl-alpha-1,3-(O-mannopyranosyl-alpha-1,6)-[N-acetylglucosamine-beta-1,4-O-mannopyranosyl-alpha-1,6]-O-mannopyranosyl-beta-1,4-N-acetyl-D-glucosamine; MetaCyc CPD-13941; reaction: UDP-N-acetylglucosamine + O-mannopyranosyl-alpha-13-O-mannopyranos <=> UDP + H+ + CPD-13941 (rxn17555)
5-hydroxy-4-oxopentanoate (cpd24101): formula C5H7O4, charge -1, mass 132.0; SMILES O=C([O-])CCC(=O)CO; InChIKey HVCNSAJVIFXBHU-UHFFFAOYSA-M; MetaCyc CPD-13943; reaction: H+ + 2-Hydroxy-3-oxoadipate => CO2 + 5-hydroxy-4-oxopentanoate (rxn23241)
3-(hydroxynitrosoamino)-L-alanine (cpd24102): formula C3H7N3O4, charge 0, mass 149.0; SMILES [NH3+][C@@H](CN(O)N=O)C(=O)[O-]; InChIKey MLFKVJCWGUZWNV-REOHCLBHSA-N; synonyms L-alanosine; alanosine; MetaCyc CPD-13944
granaticin B (cpd24108): formula C28H30O12, charge 0, mass 558.0; SMILES CC1OC(OC2CC3O[C@H](C)C2(O)C2=C3C(=O)c3c(O)c4c(c(O)c3C2=O)[C@H](C)O[C@H]2CC(=O)O[C@@H]42)CCC1O; InChIKey BTPKXZZBYVSYNL-VJNYYALASA-N; MetaCyc CPD-13961
D-mycarose (cpd24110): formula C7H14O4, charge 0, mass 162.0; SMILES C[C@H]1O[C@H](O)C[C@](C)(O)[C@@H]1O; InChIKey YQLFLCVNXSPEKQ-UCROKIRRSA-N; MetaCyc CPD-13964
(2S,6S)-6-hydroxy-2-methyl-3-oxo-2,6-dihydropyran-4-olate (cpd24113): formula C16H20N2O14P2, charge -2, mass 528.0; SMILES Cc1cn([C@H]2C[C@H](O)C(COP(=O)([O-])OP(=O)([O-])O[C@@H]3CC(=O)C(=O)[C@H](C)O3)O2)c(=O)[nH]c1=O; InChIKey FHKRUUVTZNTHKJ-RBDMLBJQSA-L; MetaCyc CPD-13981
6-S-cysteinyl-FMN (cpd24120): formula C17H18N4O9PRS, charge -2; SMILES *Sc1c(C)c(C)cc2c1nc1c(=O)[nH]c(=O)nc-1n2C[C@H](O)[C@H](O)[C@H](O)COP(=O)([O-])[O-]; synonyms 6-S-cysteinyl-flavin mononucleotide; MetaCyc CPD-14004
CPD-14020 (cpd24124): formula C16H26N3O14P2, charge -1, mass 547.0; SMILES Cc1cn([C@H]2C[C@H](O)[C@@H](COP(=O)([O-])OP(=O)([O-])OC3O[C@H](C)[C@H]([NH3+])[C@H](O)[C@H]3O)O2)c(=O)[nH]c1=O; InChIKey UIVJXHWSIFBBCY-WDQPOOCWSA-M; MetaCyc CPD-14020; reaction: 2-Oxoglutarate + CPD-14020 <=> L-Glutamate + DTDP-4-DEHYDRO-6-DEOXY-D-GALACTOSE (rxn17655)
sclarene (cpd24125): formula C20H32, charge 0, mass 272.0; SMILES C=CC(=C)CC[C@@H]1C(=C)CC[C@H]2C(C)(C)CCC[C@]12C; InChIKey KYLKKZSVPLUGCC-WSTZPKSXSA-N; MetaCyc CPD-14025; reaction: Copalyl diphosphate => PPi + sclarene (rxn23287)
(Z)-biformene (cpd24126): formula C20H32, charge 0, mass 272.0; SMILES C=C/C(C)=C\C[C@@H]1C(=C)CC[C@@H]2C(C)(C)CCC[C@@]12C; InChIKey VJVMMXUPZGOBSN-ZMYBETPQSA-N; synonyms (4aR,5R,8aR)-1,1,4a-trimethyl-6-methylene-5-[(2Z)-3-methylpenta-2,4-dien-1-yl]decahydronaphthalene; 5beta,9alpha,10alpha-labda-8(17),12E,14-triene; MetaCyc CPD-14026; ChEBI 64282; reaction: Copalyl diphosphate => PPi + (Z)-biformene (rxn23288)
(+)-copalol (cpd24127): formula C20H34O, charge 0, mass 290.0; SMILES C=C1CC[C@H]2C(C)(C)CCC[C@]2(C)[C@H]1CC/C(C)=C/CO; InChIKey NERNKRPBSOBEHC-ATPOGHATSA-N; synonyms (+)-9,10-anti-copalol; (2E)-3-methyl-5-[(1S,4aS,8aS)-5,5,8a-trimethyl-2-methylenedecahydronaphthalen-1-yl]pent-2-en-1-ol; 8(17),13(E)-labdadien-15-ol; Labda-8(17),13E-dien-15-ol; anti-copalol; MetaCyc CPD-14027; ChEBI 76943; reaction: H2O + Copalyl diphosphate => PPi + (+)-copalol (rxn23289)
manool (cpd24128): formula C20H34O, charge 0, mass 290.0; SMILES C=CC(C)(O)CC[C@H]1C(=C)CC[C@H]2C(C)(C)CCC[C@]12C; InChIKey CECREIRZLPLYDM-QGZVKYPTSA-N; synonyms (+)-manool; (13R)-Labda-8(20),14-dien-13-ol; (13R)-labda-8(27),14-dien-13-ol; (13R)-manool; (3R)-3-methyl-5-[(1R,4aR,8aR)-5,5,8a-trimethyl-2-methylidenedecahydronaphthalen-1-yl]pent-1-en-3-ol; (3R)-3-methyl-5-[(1S,4aS,8aS)-5,5,8a-trimethyl-2-methylenedecahydronaphthalen-1-yl]pent-1-en-3-ol; (5S,9S,10S,13R)-labda-8(17),14-dien-13-ol; labda-8(17),14-dien-13(R)-ol; MetaCyc CPD-14028; ChEBI 76945; reaction: H2O + Copalyl diphosphate => PPi + manool (rxn23290)
13-epi-manool (cpd24129): formula C20H34O, charge 0, mass 290.0; SMILES C=CC(C)(O)CC[C@H]1C(=C)CC[C@H]2C(C)(C)CCC[C@]12C; InChIKey CECREIRZLPLYDM-RAUXBKROSA-N; synonyms (13S)-labda-8(17),14-dien-13-ol; (13S)-manool; (3S)-3-methyl-5-[(1S,4aS,8aS)-5,5,8a-trimethyl-2-methylenedecahydronaphthalen-1-yl]pent-1-en-3-ol; (5S,9S,10S,13S)-labda-8(17),14-dien-13-ol; labda-8(17),14-dien-13(S)-ol; MetaCyc CPD-14029; ChEBI 76944; reaction: H2O + Copalyl diphosphate => PPi + 13-epi-manool (rxn23291)
(-)-ent-copalol (cpd24130): formula C20H34O, charge 0, mass 290.0; SMILES C=C1CC[C@@H]2C(C)(C)CCC[C@@]2(C)[C@@H]1CC/C(C)=C/CO; InChIKey NERNKRPBSOBEHC-PGHZQYBFSA-N; synonyms (-)-copalol; (-)-ent-8(17),13(E)-labdadien-15-ol; (2E)-3-methyl-5-[(1R,4aR,8aR)-5,5,8a-trimethyl-2-methylenedecahydronaphthalen-1-yl]pent-2-en-1-ol; ent-copalol; ent-labda-8(17),13E-dien-15-ol; MetaCyc CPD-14030; ChEBI 76950; reaction: H2O + Copalyl diphosphate => PPi + (-)-ent-copalol (rxn23298)
ent-13-spi-manool (cpd24131): formula C20H34O, charge 0, mass 290.0; SMILES C=CC(C)(O)CC[C@@H]1C(=C)CC[C@@H]2C(C)(C)CCC[C@@]12C; InChIKey CECREIRZLPLYDM-JYBIWHBTSA-N; synonyms ent-13-epi-manool; MetaCyc CPD-14031
ent-manool (cpd24132): formula C20H34O, charge 0, mass 290.0; SMILES C=CC(C)(O)CC[C@@H]1C(=C)CC[C@@H]2C(C)(C)CCC[C@@]12C; InChIKey CECREIRZLPLYDM-LFGUQSLTSA-N; synonyms (13S)-ent-manool; (3S)-3-methyl-5-[(1R,4aR,8aR)-5,5,8a-trimethyl-2-methylenedecahydronaphthalen-1-yl]pent-1-en-3-ol; ent-labda-8(17),14-dien-13R-ol; MetaCyc CPD-14032; ChEBI 76948; reaction: H2O + Copalyl diphosphate => PPi + ent-manool (rxn23299)
syn-copalol (cpd24133): formula C20H34O, charge 0, mass 290.0; SMILES C=C1CC[C@H]2C(C)(C)CCC[C@]2(C)[C@@H]1CC/C(C)=C/CO; InChIKey NERNKRPBSOBEHC-HZEYQZKKSA-N; synonyms (+)-9,10-syn-copalol; (+)-9,10-syn-labda-8(17),13E-dien-15-ol; (2E)-3-methyl-5-[(1R,4aS,8aS)-5,5,8a-trimethyl-2-methylenedecahydronaphthalen-1-yl]pent-2-en-1-ol; syn-labda-8(17),13E-dien-15-ol; MetaCyc CPD-14033; ChEBI 76952; reaction: H2O + syn-Copalyl diphosphate => PPi + syn-copalol (rxn23302)
13R-vitexifolin A (cpd24134): formula C20H34O, charge 0, mass 290.0; SMILES C=CC(C)(O)CC[C@@H]1C(=C)CC[C@H]2C(C)(C)CCC[C@]12C; InChIKey CECREIRZLPLYDM-LCLWPZTBSA-N; MetaCyc CPD-14034
13S-vitexifolin A (cpd24135): formula C20H34O, charge 0, mass 290.0; SMILES C=CC(C)(O)CC[C@@H]1C(=C)CC[C@H]2C(C)(C)CCC[C@]12C; InChIKey CECREIRZLPLYDM-PIKOESSRSA-N; synonyms (13S)-vitexifolin A; (3S)-3-methyl-5-[(1R,4aS,8aS)-5,5,8a-trimethyl-2-methylenedecahydronaphthalen-1-yl]pent-1-en-3-ol; MetaCyc CPD-14035; ChEBI 76954; reaction: H2O + syn-Copalyl diphosphate => PPi + 13S-vitexifolin A (rxn23303)
N,N,N',N'-tetramethylethane-1,2-diamine (cpd24150): formula C6H17N2, charge 1, mass 116.0; SMILES CN(C)CC[NH+](C)C; InChIKey KWYHDKDOAIKMQN-UHFFFAOYSA-O; synonyms N,N,N',N'-tetramethylethylenediamine; TEMED; TMEDA; Tetrameen; MetaCyc CPD-14057
cis-bicyclo[3.2.0]hept-2-en-6-one (cpd24153): formula C7H8O, charge 0, mass 108.0; SMILES O=C1CC2C=CCC12; InChIKey LNLLHUHPGPKRBM-UHFFFAOYSA-N; MetaCyc CPD-14064
(-)-thujan-3-one (cpd24155): formula C10H16O, charge 0, mass 152.0; SMILES CC(C)[C@]12CC(=O)[C@H](C)[C@@H]1C2; InChIKey USMNOWBWPHYOEA-WEDXCCLWSA-N; synonyms L-3-thujone; MetaCyc CPD-14067; reaction: NAD + (-)-thujan-3-ol <=> NADH + H+ + (-)-thujan-3-one (rxn23345)
3-amino-D-alanine (cpd24156): formula C3H8N2O2, charge 0, mass 104.0; SMILES N[C@H](C[NH3+])C(=O)[O-]; InChIKey PECYZEOJVXMISF-UWTATZPHSA-N; synonyms (2R)-2-amino-3-azaniumylpropanoate; (R)-2,3-diaminopropanoate; D-2,3-diaminopropanoate; MetaCyc CPD-14068; ChEBI 136599; reaction: H2O + H+ + 3-amino-D-alanine <=> 2 NH3 + Pyruvate (rxn53311)
1,2-benzenediol, 5-(2-propenyl)-3-(4-(2-propenyl)phenoxy)- (cpd24158): formula C18H18O3, charge 0, mass 282.0; SMILES C=CCc1ccc(Oc2cc(C=CC)cc(O)c2O)cc1; InChIKey SYVVIBIUUKJXKG-UHFFFAOYSA-N; synonyms obvatol; MetaCyc CPD-14070
tetrahydroobvatol (cpd24159): formula C18H22O3, charge 0, mass 286.0; SMILES CCCc1ccc(Oc2cc(CCC)cc(O)c2O)cc1; InChIKey OGJJXRXSJDUVGA-UHFFFAOYSA-N; MetaCyc CPD-14071
2,3-dihydroxypyridine (cpd24163): formula C5H5NO2, charge 0, mass 111.0; SMILES O=c1[nH]cccc1O; InChIKey GGOZGYRTNQBSSA-UHFFFAOYSA-N; MetaCyc CPD-14078
2,6-dimethoxypyridine (cpd24164): formula C6H8N2O2, charge 0, mass 140.0; SMILES COc1ccnc(OC)n1; InChIKey KEVRHVMWBKFGLO-UHFFFAOYSA-N; MetaCyc CPD-14079
1,2-cyclohexanediaminetetraacetic acid (cpd24165): formula C14H20N2O8, charge -2, mass 346.0; SMILES O=C([O-])C[NH+](CC(=O)[O-])C1CCCCC1[NH+](CC(=O)[O-])CC(=O)[O-]; InChIKey FCKYPQBAHLOOJQ-UHFFFAOYSA-L; synonyms 1,2-diaminocyclohexanetetraacetic acid; o-cyclohexanediaminetetraacetic acid; CDTA; CGTA; Complexon IV; CyDTA; Komplexon IV; OCTA; MetaCyc CPD-14080
(+)-(3S)-linalyl diphosphate (cpd24169): formula C10H18O7P2, charge -2, mass 314.0; SMILES C=CC(C)(CCC=C(C)C)OP(=O)([O-])OP(=O)([O-])O; InChIKey UOJPTUWXHXNLDB-SNVBAGLBSA-L; MetaCyc CPD-14088
(-)-(3R)-linalyl diphosphate (cpd24170): formula C10H18O7P2, charge -2, mass 314.0; SMILES C=CC(C)(CCC=C(C)C)OP(=O)([O-])OP(=O)([O-])O; InChIKey UOJPTUWXHXNLDB-JTQLQIEISA-L; MetaCyc CPD-14089
Pcl (cpd24171): formula C11H19N3O3, charge 0, mass 241.0; SMILES [NH3+][C@@H](CCCCNC(=O)[C@H]1CCC=N1)C(=O)[O-]; InChIKey HFVPBQOSFYXKQZ-DTWKUNHWSA-N; synonyms S-2-amino-6-(R-3,4-dihydro-2H-pyrrole-2-carboxamido)-hexanoic acid; desmethylpyrrolysine; norpyrrolysine; pyrroline-carboxy-lysine; MetaCyc CPD-14090
(3E)-4-(methylamino)-1-(pyridin-3-yl)but-3-en-1-one (cpd24175): formula C10H13N2O, charge 1, mass 176.0; SMILES C[NH2+]/C=C/CC(=O)c1cccnc1; InChIKey WHAUNCLSZCNCTE-ZZXKWVIFSA-O; MetaCyc CPD-14095
D-ornithyl-Nepsilon-L-lysine (cpd24176): formula C11H26N4O3, charge 2, mass 260.0; SMILES [NH3+]CCC[C@@H]([NH3+])C(=O)NCCCC[C@H]([NH3+])C(=O)[O-]; InChIKey AOOVWOOUTNDWMA-BDAKNGLRSA-P; synonyms N6-(D-ornithyl)-L-lysine; L-lysine-N-epsilon-D-ornithine; epsilon-(D-ornithyl)-L-lysine; MetaCyc CPD-14097; reaction: ATP + L-Lysine + D-Ornithine <=> ADP + Phosphate + H+ + D-ornithyl-Nepsilon-L-lysine (rxn23369)
test glycan nr. 2 (cpd24185): MetaCyc CPD-14113